Pathway figure: JAK/STAT signaling pathway: from bench to clinic
Paper: The JAK/STAT signaling pathway: from bench to clinic. Xiaoyi Hu, et al. Signal Transduct Target Ther. 2021;6:402. PMC8617206, F6

Caption: Chemical structures of JAK inhibitors.
